A pathway curated in 5 organisms.

Members:
- 5-formyl-3-hydroxy-2-methylpyridine 4-carboxylate 5-dehydrogenase (EC 1.2.1.100), 1 protein: 5-formyl-3-hydroxy-2-methylpyridine-4-carboxylate + NAD(+) + H2O = 5-hydroxy-6-methylpyridine-3,4-dicarboxylate + NADH + 2 H(+); 5-formyl-3-hydroxy-2-methylpyridine-4-carboxylate + NADH + H(+) = 4-pyridoxate + NAD(+)
- 2-(acetamidomethylene)succinate hydrolase (EC 3.5.1.29), 1 protein: 2-(acetamidomethylene)succinate + 2 H2O + H(+) = succinate semialdehyde + acetate + NH4(+) + CO2
- 3-hydroxy-2-methylpyridine-4,5-dicarboxylate 4-decarboxylase (EC 4.1.1.51), 1 protein: 5-hydroxy-6-methylpyridine-3,4-dicarboxylate + H(+) = 3-hydroxy-2-methylpyridine-5-carboxylate + CO2
- 4-pyridoxate dehydrogenase (EC 1.1.99.42), 1 protein: 4-pyridoxate + A = 5-formyl-3-hydroxy-2-methylpyridine-4-carboxylate + AH2

Sub-pathway: pyridoxal from pyridoxine (dehydrogenase route)
Step 1 of 1:
- Pyridoxal reductase, chloroplastic (EC 1.1.1.65), 1 protein: pyridoxine + NADP(+) = pyridoxal + NADPH + H(+)
- Pyridoxal reductase (EC 1.1.1.65), 1 protein: pyridoxine + NADP(+) = pyridoxal + NADPH + H(+)
- Putative pyridoxal reductase (EC 1.1.1.65), 1 protein: pyridoxine + NADP(+) = pyridoxal + NADPH + H(+)

Sub-pathway: pyridoxal from pyridoxine (oxidase route)
Step 1 of 1:
- Pyridoxine 4-oxidase (EC 1.1.3.12), 1 protein: pyridoxine + O2 = pyridoxal + H2O2

Sub-pathway: 4-pyridoxate from pyridoxal
Step 1 of 2:
- Pyridoxal 4-dehydrogenase (EC 1.1.1.107), 2 proteins: pyridoxal + NAD(+) = 4-pyridoxolactone + NADH + H(+)
Step 2 of 2:
- 4-pyridoxolactonase (EC 3.1.1.27), 1 protein: 4-pyridoxolactone + H2O = 4-pyridoxate + H(+)

Pathway: B6 vitamer degradation (cofactor degradation).
